GHB synthesis and metabolism
Unravelling the brain targets of γ-hydroxybutyric acid. Vincenzo Crunelli, et al. Curr Opin Pharmacol. ;6(1):44-52. PMC2174623, F1

GHB synthesis and metabolism. Schematic diagram of the pathways responsible for the synthesis and metabolism of GHB (the enzymes involved are indicated by numbers, see below). GHB activates GHB receptors, but also GABAB receptors as a weak agonist. Because GHB can be converted to GABA, some of the GABAB receptor-mediated actions of GHB could be elicited by the GHB-derived GABA pool interacting with GABAB receptors. 1: alcohol dehydrogenase and acetaldehyde dehydrogenase; 2: -oxidation pathway; 3: NADPH-dependent cytoplasmic aldehyde reductase, ALR-1; 4: mitochondrial pyridine nucleotide-independent oxido-reductase; 5: NADPH-dependent cytoplasmic aldehyde reductase, ALR-2; 6: specific succinic semialdehyde reductase; 7: γ-aminobutyric acid transaminase; 8, succinic semialdehyde dehydrogenase; TCA: tricarboxylic acid.
